Regulon: Zur regulon
Species: Alteromonadales bacterium TW-7
Database: RegPrecise 3
Biological process: Zinc homeostasis
Effector: Zinc ion, (Zn2+)
Regulator family: FUR
Regulator locus tag: ATW7_16049, ATW7_18660
Regulog: Zur - Alteromonadales
Regulator type: Transcription factor
Regulation mode: repressor
Size: 11 genes in 6 operons
Method: comparative genomics reconstruction; positions are relative to the first gene's start codon

Regulated operons:
Operon COG4525-COG1277-PF12040-foxA
  Site: GAGTTGTTATAGTATAACATCCC at -56 (score 6)
  COG4525 (ATW7_12973): ABC transporter ATP-binding protein
  COG1277 (ATW7_12968): hypothetical protein
  PF12040 (ATW7_12963): Gll1302 protein
  foxA (ATW7_12958): TonB-dependent siderophore receptor
Operon yciC-PF08856
  Site: ATATTGATATAATATAACATATC at -51 (score 6.1)
  yciC (ATW7_09166): Putative metal chaperone, GTPase of COG0523 family
  PF08856 (ATW7_09171): hypothetical protein
Operon zur2-ATW7_16044
  Sites: TAGATGTTATATTGTATCAATTG at -146 (score 5.1); TATATGTTATATTATATCAATAG at -118 (score 5.9)
  zur2 (ATW7_16049): Zinc uptake regulation protein paralog
  ATW7_16044: hypothetical protein
Operon omr1
  Sites: CTATTGATATAATATAACATATA at -64 (score 6); CAATTGATACAATATAACATCTA at -36 (score 5.7)
  omr1 (ATW7_16054): Zinc-regulated outer membrane receptor
Operon omr
  Sites: TAAAAGTTATAGTATAACATTGT at -85 (score 6); GAACTGTTATATTATATCACAAC at -47 (score 5)
  omr (ATW7_07102): Zinc-regulated outer membrane receptor
Operon ribA
  Site: CTTTTGTGATACTATCACTTTAT at -59 (score 5.2)
  ribA (ATW7_11681): GTP cyclohydrolase II (EC 3.5.4.25)
